NTRK2: innate immunity interactions
Curated in InnateDB. Organism: Homo sapiens.

NTRK2 physically interacts with PTPN1 (physical interaction). peptide array, PMID 12237455; unspecified method, PMID 12237455